MNXR106669: Phosphoketolase (fructose-6-phosphate utilizing)

Reaction: beta-D-fructose 6-phosphate (MNXM1107898) + phosphate (MNXM9) = D-erythrose 4-phosphate (MNXM258) + acetyl phosphate (MNXM280) + H2O (WATER)
Mass and charge balanced.
Compounds:
- beta-D-fructose 6-phosphate (MNXM1107898; chebi:57634), C6H11O9P, charge -2, SMILES O=P([O-])([O-])OC[C@H]1O[C@](O)(CO)[C@@H](O)[C@@H]1O
- phosphate (MNXM9; chebi:43474), HO4P, charge -2, SMILES [H]OP(=O)([O-])[O-]
- D-erythrose 4-phosphate (MNXM258; chebi:16897), C4H7O7P, charge -2, SMILES O=C[C@H](O)[C@H](O)COP(=O)([O-])[O-]
- acetyl phosphate (MNXM280; chebi:22191), C2H3O5P, charge -2, SMILES CC(=O)OP(=O)([O-])[O-]
- H2O (WATER; mnx:WATER), H2O, charge 0, SMILES [H]O[H]
EC numbers: 4.1.2.22 (fructose-6-phosphate phosphoketolase)

The same reaction in each source database:
- BiGG PKETF (Phosphoketolase (fructose-6-phosphate utilizing)): Acetyl phosphate + D-Erythrose 4-phosphate + H2O H2O = D-Fructose 6-phosphate + Phosphate
- KEGG R00761 (D-fructose-6-phosphate D-erythrose-4-phosphate-lyase (adding phosphate; acetyl-phosphate-forming)): D-Fructose 6-phosphate + Orthophosphate <=> Acetyl phosphate + D-Erythrose 4-phosphate + H2O
- MetaCyc FRUCTOSE-6-PHOSPHATE-PHOSPHOKETOLASE-RXN: phosphate + beta-D-fructofuranose 6-phosphate => H2O + D-erythrose 4-phosphate + acetyl phosphate
- ModelSEED rxn00548 (D-fructose-6-phosphate D-erythrose-4-phosphate-lyase (adding phosphate; acetyl-phosphate-forming); D-Fructose-6-phosphate D-erythrose-4-phosphate-lyase; D-fructose-6-phosphate D-erythrose-4-phosphate-lyase (adding phosphate; R00761; acetyl-phosphate-forming)): Phosphate + D-fructose-6-phosphate = H2O + Acetylphosphate + D-Erythrose4-phosphate
- ModelSEED rxn15060 (D-fructose-6-phosphate D-erythrose-4-phosphate-lyase (adding phosphate; acetyl-phosphate-forming); D-fructose-6-phosphate D-erythrose-4-phosphate-lyase (adding phosphate; D-fructose-6-phosphate D-erythrose-4-phosphate-lyase (adding phosphate, acetyl-phosphate-forming); D-fructose-6-phosphate D-erythrose-4-phosphate-lyase (phosphate-acetylating); R00761; acetyl-phosphate-forming); fructose-6-phosphate phosphoketolase): Phosphate + beta-D-Fructose 6-phosphate = H2O + Acetylphosphate + D-Erythrose4-phosphate
